A KEGG ortholog group

## Functional classification
  KEGG Orthology (KO) > Brite Hierarchies > Protein families: genetic information processing > Mitochondrial biogenesis
  Mitochondrial biogenesis > Mitochondrial quality control factors > Mitochondrial respiratory chain complex assembly factors > Complex-V assembly factors

The ortholog described above: ATP synthase mitochondrial F1 complex assembly factor 1
KEGG ortholog K07555
Symbol: ATPeAF1, ATPAF1, ATP11

## Genes in model organisms
  Homo sapiens (human): ATPAF1
  Mus musculus (house mouse): Atpaf1
  Drosophila melanogaster (fruit fly): CG10340
  Saccharomyces cerevisiae (budding yeast): ATP11
  Arabidopsis thaliana (thale cress): AT2G34050
  Rattus norvegicus (rat): Atpaf1
  Danio rerio (zebrafish): atpaf1
  Schizosaccharomyces pombe (fission yeast): atp11
  Oryza sativa japonica (Japanese rice): 4329133

## References
  Wang ZG et al. Atp11p and Atp12p are assembly factors for the F(1)-ATPase in human mitochondria. J Biol Chem 276:30773-8 (2001) doi:10.1074/jbc.M104133200
